# Neuronal nicotinic acetylcholine receptor complex, alpha7
Organism: Homo sapiens
Complex Portal accession: CPX-236
Also called: neuronal nicotinic cholinergic receptor complex, alpha7; ionotropic acetylcholine receptor complex; neuronal nicotinic acetylcholine-gated receptor complex; neuronal nicotinic acetylcholine-gated cation channel complex; neuronal nicotinic acetylcholine-gated receptor-channel complex; neuronal nicotinic acetylcholine-gated ion channel complex; neuronal acetylcholine receptor; alpha7
Assembly: Homopentamer

A ligand-gated ion channel receptor complex that is sensitive to endogenous achetylcholine and exogenous agonists such as nicotine and alpha-bungarotoxin. Ligand binding causes a conformational change of the receptor resulting in the formation of a pore that is permeable to Na+ and/or Ca2+ (inward) and K+ (outward) thereby depolarising the neuron. Mediates fast, short-lived, mainly presynaptic, transmission of neurotransmitters. Found in the Central Nervous System (fore- and midbrain, cerebellum, hippocampus, hypothalamus) and autonomic ganglia (e.g. ciliary ganglia) and retina. Also located non-synaptically. Suppresses inflammatory responses and is up-regulated by pro-inflammatory cytokines, such as TNF-alpha. Promotes endothelial proliferation. CHRFAM7A (Q494W8), is a CHRNA7-FAM7A fusion protein linked to inflammatory response that acts as a negative regulator for the expression of alpha7 pentamers.

Properties: Homopentamer. The alpha subunit always supplies the ‘plus’-side of the ligand binding interface and determines ligand affinity whilst any subunit can supply the ‘minus’-binding side which determines ligand selectivity. Has five ligand binding sides, one in each protomer interface. Each subunit has four transmembrane domains and the transmembrane domains 2 line the channel influencing channel conductance and ion selectivity. Signal sequences guide cotranslational assembly in the ER membrane. Palmitoylation of cysteine residues during assembly influence cell-specific expression on the plasma membrane. N-linked, NH2-terminal glycosylation is required for insertion into the plasma membrane. Phosphorylation of the cytoplasmic loop regulates assembly, expression and function. MW ~290 kD for pentamer.

Gene Ontology: regulation of nitric oxide metabolic process (GO:0080164); acetylcholine binding (GO:0042166); nicotinic acetylcholine-gated receptor-channel complex (GO:0005892); membrane depolarization (GO:0051899); acetylcholine-gated cation channel activity (GO:0022848)

Components:
- CHRNA7 processed chain (Neuronal acetylcholine receptor subunit alpha-7, UniProt P36544-PRO_0000000366), 5 copies

Ligands: acetylcholine (CHEBI:15355); nicotine (CHEBI:18723)
Disease: 15q13.3 microdeletion syndrome [MONDO:0012774]: Characterized by a wide spectrum of neurodevelopmental disorders with no or subtle dysmorphic features.Patients present with developmental delay, mainly in speech acquisition, cognitive impairment in about half of the cases, idiopathic generalized epilepsy, neurobehavioral disorders of the autistic or psychotic spectrum. Subtle dysmorphic features may be present (down-slanting palpebral fissures, prominent nasal tip, large ears, strabismus, clinodactyly of the 5th finger, pigmented naevi). Short stature, macrocephaly and hypotonia are common.Carriers with learning difficulties in childhood often function normally in adulthood.; Schizophrenia [MONDO:0005090] (in mutant CHRFAM7AΔ2bp, Q494W8)
Rhea reactions: RHEA:32143, RHEA:73883, RHEA:29463, RHEA:29671, RHEA:34963, RHEA:32751, RHEA:28747
Reactome: R-HSA-532595
PDB structures: 7ekt, 8f4v, 7ekp, 7eki
Evidence: physical interaction evidence used in manual assertion (ECO:0000353); wwpdb:7rpm
References: PMID 19481063, PMID 10627589, PMID 25002271, PMID 19126755, PMID 25460185, PMID 35145092, PMID 36821490